A compound

Properties:
* Formula: C6H8O7
* Exact mass: 192.0270
* Mol weight: 192.12

Reactions:
* this compound + CoA <=> Acetyl-CoA + H2O + Oxaloacetate (R00351, EC 2.3.3.1, 2.3.3.16)
* ATP + this compound + CoA <=> ADP + Orthophosphate + Acetyl-CoA + Oxaloacetate (R00352, EC 2.3.3.8)
* this compound <=> Acetate + Oxaloacetate (R00362, EC 4.1.3.6)
* ATP + this compound + CoA <=> ADP + Orthophosphate + (3S)-Citryl-CoA (R01322, EC 6.2.1.18)
* Acetyl-CoA + this compound <=> Acetate + (3S)-Citryl-CoA (R01323, EC 2.8.3.10)
* this compound <=> Isocitrate (R01324, EC 4.2.1.3)
* this compound <=> cis-Aconitate + H2O (R01325, EC 4.2.1.3)
* this compound + N6-Acetyl-N6-hydroxy-L-lysine + ATP <=> N2-Citryl-N6-acetyl-N6-hydroxy-L-lysine + AMP + Diphosphate (R10090, EC 6.3.2.38)
* ATP + this compound + L-Glutamate <=> ADP + Orthophosphate + beta-Citryl-L-glutamate (R10677, EC 6.3.1.17)
* ATP + L-2,3-Diaminopropanoate + this compound <=> AMP + Diphosphate + 2-[(L-Alanin-3-ylcarbamoyl)methyl]-2-hydroxybutanedioate (R12308, EC 6.3.2.54)
* D-Ornithine + this compound + ATP <=> N5-Citryl-D-ornithine + AMP + Diphosphate (R12353, EC 6.3.2.58)
* N5-Citryl-D-ornithine + this compound + ATP <=> Staphyloferrin A + AMP + Diphosphate (R12354, EC 6.3.2.57)
* Spermidine + this compound + ATP <=> N-Citryl-spermidine + AMP + Diphosphate (R12596, EC 6.3.2.-)

Pathways:
* Citrate cycle (TCA cycle) (map00020)
* Alanine, aspartate and glutamate metabolism (map00250)
* Glyoxylate and dicarboxylate metabolism (map00630)
* Carbon fixation pathways in prokaryotes (map00720)
* Biosynthesis of various siderophores (map00975)
* Biosynthesis of plant secondary metabolites (map01060)
* Biosynthesis of phenylpropanoids (map01061)
* Biosynthesis of terpenoids and steroids (map01062)
* Biosynthesis of alkaloids derived from shikimate pathway (map01063)
* Biosynthesis of alkaloids derived from ornithine, lysine and nicotinic acid (map01064)
* Biosynthesis of alkaloids derived from histidine and purine (map01065)
* Biosynthesis of alkaloids derived from terpenoid and polyketide (map01066)
* Biosynthesis of plant hormones (map01070)
* Metabolic pathways (map01100)
* Biosynthesis of secondary metabolites (map01110)
* Microbial metabolism in diverse environments (map01120)
* Carbon metabolism (map01200)
* 2-Oxocarboxylic acid metabolism (map01210)
* Biosynthesis of amino acids (map01230)
* Biosynthesis of cofactors (map01240)
* Two-component system (map02020)
* Taste transduction (map04742)
* Glucagon signaling pathway (map04922)
* Central carbon metabolism in cancer (map05230)

Modules:
* Citrate cycle (TCA cycle, Krebs cycle) (M00009)
* Citrate cycle, first carbon oxidation, oxaloacetate => 2-oxoglutarate (M00010)
* Glyoxylate cycle (M00012)
* Reductive citrate cycle (Arnon-Buchanan cycle) (M00173)
* Methylaspartate cycle (M00740)
* Staphyloferrin B biosynthesis, L-serine => staphyloferrin B (M00875)
* Staphyloferrin A biosynthesis, L-ornithine => staphyloferrin A (M00876)
* Aerobactin biosynthesis, lysine => aerobactin (M00918)
* Schizokinen biosynthesis, glutamate => schizokinen (M01054)
* Rhizoferrin biosynthesis, ornithine + this compound => rhizoferrin (M01057)
* Achromobactin biosynthesis, serine + this compound => achromobactin (M01058)
* Vibrioferrin biosynthesis, serine + this compound => vibrioferrin (M01059)
* Petrobactin biosynthesis, spermidine => petrobactin (M01060)

Classification:
* Compounds with biological roles > Organic acids > Carboxylic acids > Tricarboxylic acids

This compound is Citrate.
KEGG compound C00158
Also called: Citric acid; 2-Hydroxy-1,2,3-propanetricarboxylic acid; 2-Hydroxytricarballylic acid

Comment:
* Same as: D00037

Cross-references:
* CAS: 77-92-9
* PubChem: 3458
* ChEBI: 16947 30769
* KNApSAcK: C00007619
* PDB-CCD: CIT[PDBj] FLC[PDBj]
* J-GLOBAL: J2.824J
